A human gene variant entry

Variations
mutation L702H; ClinVar: 219296; dbSNP: rs864622007; COSM: 238553
mutation H875Y; ClinVar: 9834; dbSNP: rs13785281; COSM: 238555
mutation T878A; ClinVar: 9381; dbSNP: rs137852578; COSM: 236693
mutation P893S; COSM: 5563016
mutation Q903H; COSM: 5564006

Networks
Nuclear receptor signaling (cancer) (nt06227)
Prostate cancer (nt06272)

Diseases
Prostate cancer (H00024)

Name of this variant: AR mutation
KEGG variant 367v2, Homo sapiens
Type: 
Gene: AR  androgen receptor

References
Beltran H et al. Targeted next-generation sequencing of advanced prostate cancer identifies potential therapeutic targets and disease heterogeneity. Eur Urol 63:920-6 (2013) doi:10.1016/j.eururo.2012.08.053
Robinson D et al. Integrative clinical genomics of advanced prostate cancer. Cell 161:1215-28 (2015) doi:10.1016/j.cell.2015.05.001
